Organism: Burkholderia ambifaria (strain MC40-6)

Sub-pathway: L-seryl-tRNA(Sec) from L-serine and tRNA(Sec)
Step 1 of 1: Serine--tRNA ligase, gene serS (BamMC406_0851), UniProt B1YUL5, EC 6.1.1.11
  tRNA(Ser) + L-serine + ATP = L-seryl-tRNA(Ser) + AMP + diphosphate + H(+) [RHEA:12292]
  tRNA(Sec) + L-serine + ATP = L-seryl-tRNA(Sec) + AMP + diphosphate + H(+) [RHEA:42580]
  Location: Cytoplasm
  Evidence for the pathway: by sequence model

Pathway: selenocysteinyl-tRNA(Sec) biosynthesis (aminoacyl-trna biosynthesis) in Burkholderia ambifaria (strain MC40-6).
